Reaction: NADH + H+ + alpha-Oxo-benzeneacetic acid <-> NAD+ + Mandelate (SABIO-RK)

Enterococcus faecalis: Acting on the CH-OH group of donors (EC 1.1). Source: Two forms of NAD-dependent D-mandelate dehydrogenase in Enterococcus faecalis IAM 10071 (PMID 11823242).
  alpha-Oxo-benzeneacetic acid + NADH + H+ => NAD+ + Mandelate; pH 7.5, 30 °C; Km(alpha-Oxo-benzeneacetic acid) 0.0024 M, concentration(NADH) 0.0001 M, Vmax/Km(alpha-Oxo-benzeneacetic acid) 5.833 katal M^-1 g^-1, Vmax 0.01383 katal g^-1, concentration(alpha-Oxo-benzeneacetic acid) 0.0147 M
  NADH + alpha-Oxo-benzeneacetic acid + H+ => NAD+ + Mandelate; pH 7.5, 30 °C; concentration(alpha-Oxo-benzeneacetic acid) 0.0147 M, Vmax/Km(alpha-Oxo-benzeneacetic acid) 28.33 katal M^-1 g^-1, Vmax 0.007333 katal g^-1, concentration(NADH) 0.0001 M, Km(alpha-Oxo-benzeneacetic acid) 0.00026 M
Lactobacillus confusus: With NAD(+) or NADP(+) as acceptor (EC 1.1.1), P14295. Source: Modified substrate specificity of L-hydroxyisocaproate dehydrogenase derived from structure-based protein engineering (PMID 9153075).
  alpha-Oxo-benzeneacetic acid + H+ + NADH => NAD+ + Mandelate; rate law Michaelis-Menten; pH 7, 30 °C; kcat 1.8e+04 s^-1, concentration(alpha-Oxo-benzeneacetic acid) 2e-06 to 0.02 M, concentration(NADH) 0.00024 M, kcat/Km(alpha-Oxo-benzeneacetic acid) 1.88e+06 M^-1 s^-1
  H+ + NADH + alpha-Oxo-benzeneacetic acid => NAD+ + Mandelate
  H+ + alpha-Oxo-benzeneacetic acid + NADH => Mandelate + NAD+
  NADH + alpha-Oxo-benzeneacetic acid + H+ => Mandelate + NAD+
  alpha-Oxo-benzeneacetic acid + H+ + NADH => Mandelate + NAD+
  H+ + alpha-Oxo-benzeneacetic acid + NADH => NAD+ + Mandelate
  alpha-Oxo-benzeneacetic acid + NADH + H+ => Mandelate + NAD+
  alpha-Oxo-benzeneacetic acid + H+ + NADH => NAD+ + Mandelate